Class: G protein-coupled receptor

Ligands:
1. Endogenous: Ca2+ (agonist, full agonist; pKd 2.4; human; PMID 7531693)
2. Endogenous: Ca2+ (agonist, full agonist; pKd 2.5; mouse; PMID 16199532)
3. Endogenous: Ca2+ (agonist, full agonist; pKd 2.5; rat; PMID 7816802)
4. Endogenous: Mg2+ (agonist, partial agonist; pKd 2.4; rat; PMID 7816802, 2655774)
5. Endogenous: spermine (agonist, full agonist; pKd 3.5; human; PMID 9357776)
6. Endogenous: L-tryptophan (allosteric modulator, positive; pKd 2.6-4.4; human; PMID 10781086, 15234970)
7. Approved drug: neomycin (agonist, full agonist; pKd 4.0; rat; PMID 7816802)
8. Approved drug: cinacalcet (allosteric modulator, positive; pEC50 7.3; human; PMID 14593085)
9. Approved drug: cinacalcet (allosteric modulator, positive; pKB 5.9-6.6; human; PMID 22210744, 25220431, 27002221, 23372019)
10. Approved drug: etelcalcetide (allosteric modulator, positive; pEC50 4.6; human; PMID 23674604)
11. Approved drug: evocalcet (allosteric modulator, positive; pEC50 7.0; human; PMID 29724589)
12. Approved drug: upacicalcet (allosteric modulator, positive; pIC50 8.1; human; PMID 36122913)
13. gosicalcetide (agonist; pEC50 5.2; human)
14. (R)-2h [PMID:19625189] (allosteric modulator, negative; pIC50 7.4; human; PMID 19625189)
15. AC265347 (allosteric modulator, positive; pEC50 7.6-8.1; human; PMID 21239511)
16. AC265347 (allosteric modulator, positive; pKB 6.3-6.4; human; PMID 25220431, 27002221)
17. ATF936 (allosteric modulator, negative; pIC50 8.9; human; PMID 20158186)
18. AXT914 (allosteric modulator, negative; pIC50 8.9; human; PMID 21526895)
19. NPS 2143 (allosteric modulator, negative; pIC50 7.1-7.4; human; PMID 15686947, 11561095)
20. NPS 2143 (allosteric modulator, negative; pKB 6.2-6.7; human; PMID 22210744, 27002221, 23372019)
21. SB-423562 (allosteric modulator, negative; pIC50 7.1; human; PMID 19786130)
22. calhex 231 (allosteric modulator, negative; pIC50 6.4; human; PMID 14506236)
23. calindol (allosteric modulator, positive; pKB 6.3; human; PMID 25220431)
24. calindol (allosteric modulator, positive; pKd 6.0-6.5; human; PMID 15149704, 14976203)
25. compound 18c [PMID:19143533] (allosteric modulator, negative; pIC50 7.1; human; PMID 19143533)
26. encaleret (allosteric modulator, negative; pIC50 7.9; human; PMID 24900301)
27. nanobody NB32 (allosteric modulator, negative; pIC50 6.7; human; PMID 38154264)
28. nanobody Nb4 (allosteric modulator, positive; pEC50 6.7; human; PMID 39522703)
29. ronacaleret (allosteric modulator, negative; pIC50 6.5-6.8; human; PMID 19442519)
30. tecalcet (allosteric modulator, positive; pKd 6.5; human; PMID 9520489)
31. tecalcet (allosteric modulator, positive; pKB 6.2-6.6; human; PMID 22210744, 25220431)
32. 1-arylmethylpyrrolidin-2-yl ethanol amine (antagonist; pIC50 4.3; rat; PMID 16216508)
33. 2-methyl-3-phenethyl-3H-pyrimidin-4-one (antagonist; pIC50 7.0; human; PMID 15863312)
34. compound (S)-3h [PMID: 15686947] (antagonist; pIC50 6.9; human; PMID 15686947)
35. compound 17 [PMID: 15300839] (antagonist; pIC50 5.3; rat; PMID 15300839)

Rank order of potency: L-phenylalanine, L-tryptophan, L-histidine > L-alanine > L-serine, L-proline, L-glutamic acid > L-aspartic acid (not L-lysine, L-arginine, L-leucine and L-isoleucine)|Gd3+ > Ca2+ > Mg2+|S-methylglutathione ≈ γGlu-Val-Gly > glutathione > γGlu-Cys|spermine > spermidine > putrescine (Human)
Rank order of potency: L-phenylalanine, L-tryptophan, L-histidine > L-alanine > L-serine, L-proline, L-glutamic acid > L-aspartic acid (not L-lysine, L-arginine, L-leucine and L-isoleucine)|Gd3+ > Ca2+ > Mg2+|S-methylglutathione ≈ γGlu-Val-Gly > glutathione > γGlu-Cys|spermine > spermidine > putrescine (Mouse)
Rank order of potency: L-phenylalanine, L-tryptophan, L-histidine > L-alanine > L-serine, L-proline, L-glutamic acid > L-aspartic acid (not L-lysine, L-arginine, L-leucine and L-isoleucine)|Gd3+ > Ca2+ > Mg2+|S-methylglutathione ≈ γGlu-Val-Gly > glutathione > γGlu-Cys|spermine > spermidine > putrescine (Rat)

Target: CaS receptor
Family: Calcium-sensing receptor
Genes: human CASR; mouse Casr; rat Casr